# iron-sulfur cluster
Type: small molecule
Organism: Homo sapiens
Identifier: CHEBI:30408

Curated causal relations that act on it:
Anamorsin-NDOR1 complex (complex: CIAPIN1, NDOR1) up-regulates the quantity of iron-sulfur cluster (small molecule) by chemical modification.
  Evidence (PMID 23596212; Homo sapiens): In the cytosolic iron-sulfur protein assembly machinery, two human key proteins--NADPH-dependent diflavin oxidoreductase 1 (Ndor1) and anamorsin--form a stable complex in vivo that was proposed to provide electrons for assembling cytosolic iron-sulfur cluster proteins.

BOLA2-GLRX3 iron-sulfur cluster assembly complex (complex: GLRX3, BOLA2) up-regulates the quantity of iron-sulfur cluster (small molecule) by chemical modification.
  Evidence (PMID 22309771): Herein, we provide biophysical and biochemical evidence that the two tandem Grx-like domains in human Glrx3 form similar [2Fe-2S]-bridged complexes with human BolA2. Furthermore, we demonstrate that apo BolA2 binds to each Grx domain in the [2Fe-2S] Glrx3 homodimer forming a [2Fe-2S] BolA2-Glrx3 heterotrimer. Taken together, these results suggest that the unusual [2Fe-2S]-bridging Grx-BolA interaction is conserved in higher eukaryotes and may play a role in signaling cellular iron status in humans.

CIAO1-CIAO2A-CIAO3 cytosolic iron-sulfur protein assembly complex (complex: CIAO3, CIAO2A, CIAO1) up-regulates the quantity of iron-sulfur cluster (small molecule) by chemical modification.
  Evidence (PMID 32222833; Homo sapiens): This work shows, for the first time, via size exclusion chromatography coupled with multiangle light scattering, UV-vis absorption and electron paramagnetic resonance (EPR) spectroscopies, the formation of a stable, [4Fe-4S]-bound, complex, composed by CIAO3 and the hetero-CIA2A-CIAO1 complex.

CIAO2B cytosolic iron-sulfur protein assembly complex (complex: CIAO2B, CIAO3, CIAO1, MMS19) up-regulates the quantity of iron-sulfur cluster (small molecule) by chemical modification.
  Evidence (PMID 23585563; Homo sapiens): The MMS19 complex consists of a core complex (MMS19-MIP18-CIAO1) and an external component (IOP1). The core complex catches and holds IOP1 via interaction with CIAO1. MMS19 in the core complex binds apoproteins. MIP18 connects CIAO1 and MMS19. IOP1 protein is an external component of the human cytosolic iron-sulfur cluster assembly (CIA) machinery and functions in the MMS19 protein-dependent CIA pathway

ISCA1-ISCA2 mitochondrial iron-sulfur protein assembly complex (complex: ISCA1, ISCA2) up-regulates the quantity of iron-sulfur cluster (small molecule) by chemical modification.
  Evidence (PMID 25347204): We found that (i) ISCA2 binds either [2Fe-2S] or [4Fe-4S] cluster in a dimeric state, and (ii) two molecules of [2Fe-2S](2+) GRX5 donate their cluster to a heterodimeric ISCA1/ISCA2 complex. This complex acts as an "assembler" of [4Fe-4S] clusters; i.e., the two GRX5-donated [2Fe-2S](2+) clusters generate a [4Fe-4S](2+) cluster. The formation of the same [4Fe-4S](2+) cluster-bound heterodimeric species is also observed by having first one [2Fe-2S](2+) cluster transferred from GRX5 to each individual ISCA1 and ISCA2 proteins to form [2Fe-2S](2+) ISCA2 and [2Fe-2S](2+) ISCA1, and then mixing them together.

ISCA2-IBA57 mitochondrial iron-sulfur protein assembly complex (complex: ISCA2, IBA57) up-regulates the quantity of iron-sulfur cluster (small molecule) by chemical modification.
  Evidence (PMID 31831856): In mitochondria, a complex protein machinery is devoted to the maturation of iron-sulfur cluster proteins. Structural information on the last steps of the machinery, which involve ISCA1, ISCA2 and IBA57 proteins, needs to be acquired in order to define how these proteins cooperate each other. We report here the use of an integrative approach, utilizing information from small-angle X-ray scattering (SAXS) and bioinformatics-driven docking prediction, to determine a low-resolution structural model of the human mitochondrial [2Fe-2S]2+ ISCA2-IBA57 complex.

Mitochondrial BOLA1-GLRX5 iron-sulfur cluster assembly complex (complex: GLRX5, BOLA1) up-regulates the quantity of iron-sulfur cluster (small molecule) by chemical modification.
  Evidence (PMID 27532772): Here, we characterize the BOLA family proteins Bol1 and Bol3 as specific mitochondrial ISC assembly factors that facilitate [4Fe-4S] cluster insertion into a subset of mitochondrial proteins such as lipoate synthase and succinate dehydrogenase. Bol1-Bol3 perform largely overlapping functions, yet cannot replace the ISC protein Nfu1 that also participates in this phase of Fe/S protein biogenesis. Bol1 and Bol3 form dimeric complexes with both monothiol glutaredoxin Grx5 and Nfu1. Complex formation differentially influences the stability of the Grx5-Bol-shared Fe/S clusters.

Mitochondrial BOLA3-GLRX5 iron-sulfur cluster assembly complex (complex: GLRX5, BOLA3) up-regulates the quantity of iron-sulfur cluster (small molecule) by chemical modification.
  Evidence (PMID 27532772): Here, we characterize the BOLA family proteins Bol1 and Bol3 as specific mitochondrial ISC assembly factors that facilitate [4Fe-4S] cluster insertion into a subset of mitochondrial proteins such as lipoate synthase and succinate dehydrogenase. Bol1-Bol3 perform largely overlapping functions, yet cannot replace the ISC protein Nfu1 that also participates in this phase of Fe/S protein biogenesis. Bol1 and Bol3 form dimeric complexes with both monothiol glutaredoxin Grx5 and Nfu1. Complex formation differentially influences the stability of the Grx5-Bol-shared Fe/S clusters.

Mitochondrial Fe-S Cluster Assembly Complex (complex: FXN, ISCU, LYRM4, NFS1) up-regulates the quantity of iron-sulfur cluster (small molecule) by chemical modification.
  Evidence (PMID 27519411; in vitro): As the architecture of the human machinery remains undefined, we co-expressed in Escherichia coli the following four proteins involved in the initial step of Fe-S cluster synthesis: FXN42-210 (iron donor); [NFS1]·[ISD11] (sulfur donor); and ISCU (scaffold upon which new clusters are assembled). We purified a stable, active complex consisting of all four proteins with 1:1:1:1 stoichiometry.

NUBP1-NUBP2 iron-sulfur cluster assembly scaffold complex (complex: NUBP1, NUBP2) up-regulates the quantity of iron-sulfur cluster (small molecule) by chemical modification.
  Evidence (PMID 18573874): HuNbp35 formed a complex with its close homologue huCfd1 (also known as Nubp2) in vivo, suggesting the existence of a heteromeric P-loop NTPase complex that is required for both cytosolic Fe/S protein assembly and cellular iron homeostasis.

HSCB (Iron-sulfur cluster co-chaperone protein HscB) up-regulates the activity of iron-sulfur cluster (small molecule) by relocalization.
  Evidence (PMID 27714045): Cluster transfer from ISCU to recipient apoproteins is assisted by a dedicated chaperone/cochaperone (HSPA9/HSC20) system that facilitates cluster release from the primary scaffold ISCU and transfer to recipient apoproteins or to intermediate carriers

HSPA9 (Stress-70 protein, mitochondrial) up-regulates the activity of iron-sulfur cluster (small molecule) by relocalization.
  Evidence (PMID 27714045): Cluster transfer from ISCU to recipient apoproteins is assisted by a dedicated chaperone/cochaperone (HSPA9/HSC20) system that facilitates cluster release from the primary scaffold ISCU and transfer to recipient apoproteins or to intermediate carriers